Caption: Schematic representation of proline roles in B. subtilis. Overview of the proline contributions in osmoprotection, ROS detoxification and energy production.
Paper: Stress‐induced activation of the proline biosynthetic pathway in Bacillus subtilis: a population‐wide and single‐cell study of the osmotically controlled proHJ promoter. Luiza P. Morawska, et al. Microb Biotechnol. 2022 Sep;15(9):2411-2425. PMC9437891, F9
Pathway figure: Stress‐induced activation of the proline biosynthetic pathway in Bacillus subtilis: a population‐wide and single‐cell study of the osmotically controlled proHJ promoter
